Pathway figure: The autophagy molecular pathway and target steps of its modulation
Paper: Therapeutic Potential of Autophagy Modulation in Cholangiocarcinoma. Hector Perez-Montoyo. Cells. 2020 Mar;9(3):614. PMC7140412, F2
Candidate Homo sapiens genes, from OCR of the figure and alias matching: ATG12, RHEB, MTOR, ATG3, ATG14, ULK2, AMBRA1, ATG7, ATG13, UVRAG, FOXO1
Candidate Mus musculus genes, from OCR of the figure and alias matching: Atg12, Rheb, Mtor, It, Atg3, Atg14, Ulk2, Ambra1, Atg7, Atg13, Uvrag, Foxo1

Caption: Schematic overview of the autophagy molecular pathway and target steps of its modulation. Upon nutrient or energy deprivation, AMP-activated protein kinase (AMPK) is activated, leading to mTORC1 inhibition and autophagy induction. Stress conditions activate the UPR (Unfolded Protein Response) mediated by PERK and IRE-1, which leads to the activation of autophagy. The ULK complex consists in ULK1, ULK2, FIP200 and ATG13. The PI3K-Beclin1 complex consists in VPS34, VPS15, Beclin1 and ATG14, or VPS34, Beclin1, UVRAG and Ambra1. These complexes mediate the generation of lipidated LC3 (LC3-II) and its incorporation into the phagophore membrane. The elongation of the phagophore ultimately closes and forms the autophagosome, which internalizes autophagosome cargo and fuses with lysosomes for cargo degradation and nutrient recycling. Current approaches to modulate autophagy in CCA target different steps. Autophagy inhibitors focus on inhibiting the last step, interfering with lysosome fusion or function, but other compounds target mTORC1 or other initiation steps. Autophagy activators act through targeting initial steps of autophagy, mTOR inhibition or ER-stress-induced autophagy.
